MNXR154614: Demethylation of AM1c9 to AM1c4N9 in hepatocytes (alternative mechanism)

Reaction: S-adenosyl-L-homocysteine + H(+) + AM1c9 (cyclosporine) = S-adenosyl-L-methionine + AM1c4N9 (cyclosporine)
Mass and charge balanced.
Compounds:
- S-adenosyl-L-homocysteine (MNXM1102167; chebi:57856), C14H20N6O5S, charge 0, SMILES NC1=NC=NC2=C1N=CN2[C@@H]1O[C@H](CSCC[C@H]([NH3+])C(=O)[O-])[C@@H](O)[C@H]1O
- H(+) (MNXM1; mnx:PROTON), H, charge 1, SMILES [H+]
- AM1c9 (cyclosporine) (MNXM744610; biggM:am1c9cs), C62H111N11O14, charge 0, SMILES CCC1NC(=O)C(C2OC(CCO)CC2C)N(C)C(=O)C(C(C)C)N(C)C(=O)C(CC(C)C)N(C)C(=O)C(CC(C)CO)N(C)C(=O)C(C)NC(=O)C(C)NC(=O)C(CC(C)C)N(C)C(=O)C(C(C)C)NC(=O)C(CC(C)C)N(C)C(=O)CN(C)C1=O
- S-adenosyl-L-methionine (MNXM1363767; chebi:59789), C15H23N6O5S, charge 1, SMILES C[S+](CC[C@H]([NH3+])C(=O)[O-])C[C@H]1O[C@@H](N2C=NC3=C2N=CN=C3N)[C@H](O)[C@@H]1O
- AM1c4N9 (cyclosporine) (MNXM744609; biggM:am1c4n9cs), C61H109N11O14, charge 0, SMILES CCCC1C(=O)NC(C(C)C)C(=O)N(C)C(CC(C)C)C(=O)NC(C)C(=O)NC(C)C(=O)N(C)C(CC(C)CO)C(=O)N(C)C(CC(C)C)C(=O)N(C)C(C(C)C)C(=O)N(C)C(C2OC(CCO)CC2C)C(=O)NC(CC)C(=O)N(C)CC(=O)N1C

The same reaction in each source database:
- BiGG AM1C4N9CShc (Demethylation of AM1c9 to AM1c4N9 in hepatocytes (alternative mechanism)): S-Adenosyl-L-methionine + AM1c4N9 (cyclosporine) = S-Adenosyl-L-homocysteine + H+ + AM1c9 (cyclosporine)
